Organism: Homo sapiens
Source: CollecTRI2
Regulator class: other regulator or complex
Content: signed links from curated resources and from text mining of abstracts (ExTRI2); counts in brackets are statements of an increase or a decrease

Targets with no sign in the literature, given a positive sign by the database's default rules (1):
- PGR (progesterone receptor): NTNU Curated; PMID 20935179

Regulator: NPR1 (natriuretic peptide receptor 1)
